# MICU2
Organism: Homo sapiens
Identifier: Q8IYU8
Protein name: Calcium uptake protein 2, mitochondrial

Regulation collected from pathway and interaction resources:
Transcription factors without a cited paper, each represses transcription of MICU2: YY1 [HOCOMOCO, ORegAnno, DoRothEA confidence A]
Binding partners, no direction known: MICU1 [BioGRID, HINT, IntAct; PMID 30638448, 26387864, 32148862, 32494073, 32667285, 32762847, 32790952, 32862359, 33961781]

Intercellular roles and location: intracellular, transmembrane